MARCKS: innate immunity interactions
Curated in InnateDB. Organism: Homo sapiens.

MARCKS interacts with ELAVL1 (physical association; MARCKS rna). anti bait coimmunoprecipitation, epithelial cell, cervical cancer cell line, PMID 19322201